CHKA: innate immunity interactions
Curated in InnateDB. Organism: Homo sapiens.

APP interacts with CHKA (physical association). protein array, PMID 21832049
HIF1A interacts with CHKA (physical association; CHKA dna). chromatin immunoprecipitation assays, epithelial cell, prostate adenocarcinoma cell, PMID 18172309